MNXR171839: reaction in the MetaNetX namespace

Reaction: GDP (MNXM1103285) + H(+) (MNXM1) + a lactoside IV(2),III(4)-a-[Fuc]2-Lc4Cer (MNXM742986) = GDP-beta-L-fucose (MNXM1364176) + a lactoside III(4)-a-Fuc-Lc4Cer (MNXM163313)
Mass and charge balanced.
Compounds:
- GDP (MNXM1103285; chebi:58189), C10H12N5O11P2, charge -3, SMILES NC1=NC2=C(N=CN2[C@@H]2O[C@H](COP(=O)([O-])OP(=O)([O-])[O-])[C@@H](O)[C@H]2O)C(=O)N1
- H(+) (MNXM1; mnx:PROTON), H, charge 1, SMILES [H+]
- a lactoside IV(2),III(4)-a-[Fuc]2-Lc4Cer (MNXM742986; chebi:142612), C42H70N2O31*2, charge 0, SMILES [*]C(=O)N[C@@H](CO[C@@H]1O[C@H](CO)[C@@H](O[C@@H]2O[C@H](CO)[C@H](O)[C@H](O[C@@H]3O[C@H](CO)[C@@H](O[C@@H]4O[C@@H](C)[C@@H](O)[C@@H](O)[C@@H]4O)[C@H](O[C@@H]4O[C@H](CO)[C@H](O)[C@H](O)[C@H]4O[C@@H]4O[C@@H](C)[C@@H](O)[C@@H](O)[C@@H]4O)[C@H]3NC(C)=O)[C@H]2O)[C@H](O)[C@H]1O)[C@@H]([*])O
- GDP-beta-L-fucose (MNXM1364176; chebi:57273), C16H23N5O15P2, charge -2, SMILES C[C@@H]1O[C@H](OP(=O)([O-])OP(=O)([O-])OC[C@H]2O[C@@H](N3C=NC4=C3N=C(N)NC4=O)[C@H](O)[C@@H]2O)[C@@H](O)[C@H](O)[C@@H]1O
- a lactoside III(4)-a-Fuc-Lc4Cer (MNXM163313; chebi:90811), C36H60N2O27*2, charge 0, SMILES [*]C(=O)N[C@@H](CO[C@@H]1O[C@H](CO)[C@@H](O[C@@H]2O[C@H](CO)[C@H](O)[C@H](O[C@@H]3O[C@H](CO)[C@@H](O[C@@H]4O[C@@H](C)[C@@H](O)[C@@H](O)[C@@H]4O)[C@H](O[C@@H]4O[C@H](CO)[C@H](O)[C@H](O)[C@H]4O)[C@H]3NC(C)=O)[C@H]2O)[C@H](O)[C@H]1O)[C@@H]([*])O

The same reaction in each source database:
- Rhea 62616: a lactoside III(4)-a-Fuc-Lc4Cer + GDP-beta-L-fucose = a lactoside IV(2),III(4)-a-[Fuc]2-Lc4Cer + GDP + H(+)
